Il4r (interleukin 4 receptor, alpha)
Mus musculus, PhosphoSitePlus regulatory sites

Protein type: Membrane protein, integral; Receptor, cytokine
UniProt: P16382

Modified sites with a known effect (1):
- Y500 phosphorylation: VLADNPAyRSFSDCC | function: activity, induced; phosphorylation | process: cell cycle regulation | note: Akt and p70S6K phosphorylation | PMID 14557412; 16210622
